Reaction catalysed:
- 6-deoxyerythronolide B + 2 reduced [2Fe-2S]-[ferredoxin] + O2 + 2 H(+) = erythronolide B + 2 oxidized [2Fe-2S]-[ferredoxin] + H2O
Rhea reactions: 6-deoxyerythronolide B + 2 reduced [2Fe-2S]-[ferredoxin] + O2 + 2 H(+) = erythronolide B + 2 oxidized [2Fe-2S]-[ferredoxin] + H2O (RHEA:40299)
Cofactors recorded on its proteins: heme (1)
Pathways recorded on its proteins:
- Antibiotic biosynthesis; erythromycin biosynthesis (1)

Swiss-Prot proteins (1 in 1 organisms):
- Saccharopolyspora erythraea (strain ATCC 11635 / DSM 40517 / JCM 4748 / NBRC 13426 / NCIMB 8594 / NRRL 2338): eryF (Q00441)

This is EC 1.14.15.35, 6-deoxyerythronolide B hydroxylase.
Other names: CYP107A1; DEB hydroxylase
Class: Oxidoreductases (EC 1.-.-.-) > Acting on paired donors, with incorporation or reduction of molecular oxygen. The oxygen incorporated need not be derived from O2 (EC 1.14.-.-) > With reduced iron-sulfur protein as one donor, and incorporation of one atom of oxygen (EC 1.14.15.-)
Comments:
- A cytochrome P450 (heme-thiolate) protein isolated from the bacterium Saccharopolyspora erythraea.
- The enzyme is involved in the biosynthesis of the antibiotic erythromycin.
- Formerly EC 1.14.13.188.
